(+)-secoisolariciresinol diglucoside biosynthesis

Source: MetaCyc pathway diagram

Processes:
1. UDP-α-D-glucose + (+)-secoisolariciresinol => (+)-secoisolariciresinol monoglucoside + H+ + UDP
   catalysed by: (+)-secoisolariciresinol glucosyltransferase (needs or is activated by sodium chloride)
2. UDP-α-D-glucose + (+)-secoisolariciresinol monoglucoside => UDP + (+)-secoisolariciresinol diglucoside + H+
   catalysed by: (+)-secoisolariciresinol glucosyltransferase (needs or is activated by sodium chloride)

Identifier: PWY-7487
